Regulon: MetJ regulon
Species: Idiomarina loihiensis L2TR
Database: RegPrecise 3
Biological process: Methionine metabolism; Methionine biosynthesis
Effector: S-adenosylmethionine
Regulator family: MetJ
Regulator locus tag: IL2465
Regulog: MetJ - Alteromonadales
Regulator type: Transcription factor
Regulation mode: repressor
Size: 8 genes in 7 operons
Method: comparative genomics reconstruction; positions are relative to the first gene's start codon

Regulated operons:
- metX-metY. Sites: GGACGTCT-(0)-AAATGTCT at -75 (score 7.4); AAATGTCT-(0)-TGACGTCC at -67 (score 5.7). Genes: metX (IL2013): Homoserine O-acetyltransferase (EC 2.3.1.31); metY (IL2014): O-acetylhomoserine sulfhydrylase (EC 2.5.1.49) / O-succinylhomoserine sulfhydrylase (EC 2.5.1.48).
- metT. Sites: AGCTGTAT-(0)-AAACTTCT at -48 (score 5.6); AAACTTCT-(0)-GGACGTCC at -40 (score 6.4). Genes: metT (IL2378): Methionine transporter MetT, NhaC antiporter family.
- metL. Site: ATCCGTCT-(0)-AGATGGCT at -97 (score 6.6). Genes: metL (IL2466): Aspartokinase (EC 2.7.2.4) / Homoserine dehydrogenase (EC 1.1.1.3).
- metK. Site: GGACTTTT-(0)-AGACGTCC at -99 (score 6.7). Genes: metK (IL2215): S-adenosylmethionine synthetase (EC 2.5.1.6).
- metJ. Site: AGCCATCT-(0)-AGACGGAT at -93 (score 6.6). Genes: metJ (IL2465): S-adenosylmethionine-responsive transcriptional repressor MetJ.
- btuB2. Sites: AGCCGTTT-(0)-AGACGTCT at -50 (score 7.6); AGACGTCT-(0)-AAACGGCT at -42 (score 7.6). Genes: btuB2 (IL2488): TonB-dependent outer membrane transporter for vitamin B12.
- msrA. Site: AGCCATAT-(0)-AGACGTCT at -39 (score 7.1). Genes: msrA (IL2039): Peptide methionine sulfoxide reductase MsrA (EC 1.8.4.11).
